MNXR181992: tetrahydrofolylpolyglutamate synthase

Reaction: 5,10-methylenetetrahydropteroyl penta-L-glutamate (MNXM1103379) + H(+) (MNXM1) + ADP (MNXM40333) + phosphate (MNXM9) = 5,10-methylenetetrahydropteroyl tetra-L-glutamate (MNXM1103381) + ATP (MNXM3) + L-glutamate (MNXM741173)
Mass and charge balanced.
EC numbers: 6.3.2.17 (tetrahydrofolate synthase)

The same reaction in each source database:
- ModelSEED rxn36720 (tetrahydrofolylpolyglutamate synthase; FOLYLPOLYGLUTAMATESYNTH-RXN.c.metaexp.CPD-12997_CPD-12998; FPGS; N10-formyltetrahydropteroyldiglutamate synthetase; folate polyglutamate synthetase; folylpoly(gamma-glutamate) synthase; folylpoly-gamma-glutamate synthase; folylpoly-gamma-glutamate synthetase-dihydrofolate synthetase; folylpolyglutamate synthase; folylpolyglutamate synthetase; folylpolyglutamyl synthetase; formyltetrahydropteroyldiglutamate synthetase; tetrahydrofolate synthase; tetrahydrofolate:L-glutamate gamma-ligase (ADP-forming); tetrahydropteroyl-[gamma-Glu]n:L-glutamate gamma-ligase (ADP-forming); tetrahydropteroyl-gamma-polyglutamate:L-glutamate gamma-ligase (ADP-forming)): ATP + L-Glutamate + 5,10-methylenetetrahydropteroyl tetra-L-glutamate = ADP + Phosphate + H+ + 5,10-methylenetetrahydropteroyl penta-L-glutamate
- ModelSEED rxn36722 (tetrahydrofolylpolyglutamate synthase; FOLYLPOLYGLUTAMATESYNTH-RXN.d.metaexp.CPD-12997_CPD-12998; FPGS; N10-formyltetrahydropteroyldiglutamate synthetase; folate polyglutamate synthetase; folylpoly(gamma-glutamate) synthase; folylpoly-gamma-glutamate synthase; folylpoly-gamma-glutamate synthetase-dihydrofolate synthetase; folylpolyglutamate synthase; folylpolyglutamate synthetase; folylpolyglutamyl synthetase; formyltetrahydropteroyldiglutamate synthetase; tetrahydrofolate synthase; tetrahydrofolate:L-glutamate gamma-ligase (ADP-forming); tetrahydropteroyl-[gamma-Glu]n:L-glutamate gamma-ligase (ADP-forming); tetrahydropteroyl-gamma-polyglutamate:L-glutamate gamma-ligase (ADP-forming)): ATP + L-Glutamate + 5,10-methylenetetrahydropteroyl tetra-L-glutamate = ADP + Phosphate + H+ + 5,10-methylenetetrahydropteroyl penta-L-glutamate
- ModelSEED rxn36724 (tetrahydrofolylpolyglutamate synthase; FOLYLPOLYGLUTAMATESYNTH-RXN.m.metaexp.CPD-12997_CPD-12998; FPGS; N10-formyltetrahydropteroyldiglutamate synthetase; folate polyglutamate synthetase; folylpoly(gamma-glutamate) synthase; folylpoly-gamma-glutamate synthase; folylpoly-gamma-glutamate synthetase-dihydrofolate synthetase; folylpolyglutamate synthase; folylpolyglutamate synthetase; folylpolyglutamyl synthetase; formyltetrahydropteroyldiglutamate synthetase; tetrahydrofolate synthase; tetrahydrofolate:L-glutamate gamma-ligase (ADP-forming); tetrahydropteroyl-[gamma-Glu]n:L-glutamate gamma-ligase (ADP-forming); tetrahydropteroyl-gamma-polyglutamate:L-glutamate gamma-ligase (ADP-forming)): ATP + L-Glutamate + 5,10-methylenetetrahydropteroyl tetra-L-glutamate = ADP + Phosphate + H+ + 5,10-methylenetetrahydropteroyl penta-L-glutamate
